Organism: Homo sapiens

Regulation collected from pathway and interaction resources:
1. E2F4 (Transcription factor E2F4) regulates transcription of [this gene product] [HTRIdb; PMID 17531812]

Intercellular roles and location: cell surface, plasma membrane, receptor, transmembrane

Target: OR52B4
Identifier: Q8NGK2
Protein name: Olfactory receptor 52B4